Caption: Schematic diagram of cellular retinoid metabolism. Levels of CRBPI, lecithin:retinol acyltransferase (LRAT) and oxidoreductases influence the retinoid flow either toward the storage pathway or the retinoic acid synthesis []. REH, retinyl ester hydrolase; RALDH, retinaldehyde dehydrogenase; CYP, cytochrome P450.
Paper: Medium-chain and short-chain dehydrogenases/reductases in retinoid metabolism. X. Parés, et al. Cell Mol Life Sci. ;65(24):3936-3949. PMC2654207, F2
Pathway figure: Cellular retinoid metabolism
